XRCC1 (X-ray repair complementing defective repair in Chinese hamster cells 1)
Signalling relations curated in SPIKE. Organism: Homo sapiens.

- Member of: XRCC1 - LIGASE III (complex); APTX-XRCC1-LIG3 (complex); LIG3-XRCC1 (complex); BER complex (complex)
- Upstream: PARP1 activates (+) XRCC1 by physical interaction [Harris 2009, PMID 19643912]
- Upstream: E2F1 activates (+) XRCC1 by transcription regulation [Chen 2008, PMID 18348985]
- Upstream: STUB1 inhibits (-) XRCC1 by ubiquitination [Parsons 2008, PMID 18313385]
- Upstream: FOXM1 activates (+) XRCC1 by transcription regulation [Tan 2007, PMID 17101782]
- Upstream: CK2 activates (+) XRCC1 by phosphorylation [Whitehouse 2001, PMID 11163244] [Loizou 2004, PMID 15066279]
- Downstream: XRCC1 activates (+) PNKP by physical interaction [Whitehouse 2001, PMID 11163244]
- Downstream: XRCC1 activates (+) POLB by physical interaction [Petermann 2006, PMID 16442856]
- Interacts with: APTX (IP) [PMID 15367657, 15555565, 16713569]; APLF (IP) [PMID 17353262]; POLB (IP) [PMID 8978692, 16713569]; TDP1 [PMID 19851285]; H2AX [PMID 19851285]; OGG1 (IP) [PMID 12933815, 16713569]; APEX1 (IP) [PMID 16713569]; NEIL1 (IP) [PMID 15260972, 16713569]; FYN [PMID 17474147]; CSNK2A1 [PMID 15367657]; BRCA1 (IP) [PMID 16713569]; PARP1 (IP) [PMID 9592149, 16713569]; LIG3 (IP) [PMID 16713569, 17353931]; PCNA (IP) [PMID 15107487, 16713569]; PNKP (IP) [PMID 16713569, 17353931]